# 5-methyltetrahydrofolate:NAD+ oxidoreductase
KEGG reaction R07168

[Equation]
5-Methyltetrahydrofolate + NAD+ <=> 5,10-Methylenetetrahydrofolate + NADH + H+

[Compounds]
  NAD+ (C00003, C21H28N7O14P2)
  NADH (C00004, C21H29N7O14P2)
  H+ (C00080, H)
  5,10-Methylenetetrahydrofolate (C00143, C20H23N7O6)
  5-Methyltetrahydrofolate (C00440, C20H25N7O6)

[Substrate-product pairs]
  NAD+ / NADH (RC00001)
  5,10-Methylenetetrahydrofolate / 5-Methyltetrahydrofolate (RC00081)

[Pathways]
  One carbon pool by folate (map00670)
  Other carbon fixation pathways (map00720)
  Metabolic pathways (map01100)
  Microbial metabolism in diverse environments (map01120)
  Carbon metabolism (map01200)

[Modules]
  Reductive acetyl-CoA pathway (Wood-Ljungdahl pathway) (M00377)

[Enzymes]
  methylenetetrahydrofolate reductase [NAD(P)H] (EC 1.5.1.20)
  methylenetetrahydrofolate reductase (NADH) (EC 1.5.1.54)

[Orthologs]
  methylenetetrahydrofolate reductase (NADH) (metF, MTHFR, K00297): human MTHFR; Arabidopsis MTHFR2, MTHFR1; E. coli metF
  methionine synthase / methylenetetrahydrofolate reductase (NADH) (yitJ, K24042)
  methylenetetrahydrofolate reductase [NAD(P)H] (K25009)

[Cross-references]
  RHEA: 19824
